Pathway: Acute Myeloid Leukemia (part 2 of 3)
Organism: Homo sapiens
SIGNOR pathway: SIGNOR-AML

Causal relations, from stimulus to outcome:
1. CDKN2A down-regulates the activity of MDM2 by relocalization.
  Evidence (PMID 23416275; Homo sapiens): We propose that p14(arf) increases the binding of p53-mdm2 complexes to chromatin, thereby limiting the access of protein deacetylases to p53.
2. FBXW7 (F-box/WD repeat-containing protein 7) down-regulates the quantity of MYC [nuclear factor] by ubiquitination; acting in SCF-FBW7.
  Evidence (PMID 20852628; Homo sapiens): We now show that the F-box protein Fbw7 interacts with and thereby destabilizes c-Myc in a manner dependent on phosphorylation of MB1. Whereas wild-type Fbw7 promoted c-Myc turnover in cells, an Fbw7 mutant lacking the F-box domain delayed it.
3. FBXW7 destabilizes MYC [nuclear factor] by ubiquitination; target modified by phosphorylation:Ser62.
  Evidence (PMID 15103331; Homo sapiens, HEK-293 cell): We now show that the F-box protein Fbw7 interacts with and thereby destabilizes c-Myc in a manner dependent on phosphorylation of MB1
4. AMPK (complex: PRKAB2, PRKAG1, PRKAA2, PRKAA1, PRKAG3, PRKAG2, PRKAB1) down-regulates the activity of MTOR (indirect).
  Evidence (PMID 30274374; Homo sapiens): AMPK inhibits the mTOR pathway through phosphorylation and activation of tuberous sclerosis protein 2 (TSC2) and causes direct activation of unc-51-like autophagy activating kinase 1 (ULK1) via phosphorylation of Ser555, thus promoting initiation of autophagy.
5. AMPK (complex) up-regulates the activity of TET2 by phosphorylation.
  Evidence (PMID 31900833; Homo sapiens, U-937 cell): Inactivation of AMPK suppressed the expression of ten-eleven translocation methylcytosine dioxygenase 2 (TET2) in tumor cells. Compound C-induced AMPK suppression causes downregulation TET2 and FOXP3 expression, leading to death of parental and HQ-selected U937 cells. These results confirm the connection of AMPK with the TET2–FOXP3 axis in modulating the survival of AML cells and suggest that suppression of the AMPK–TET2–FOXP3 axis suppresses the progression of AML and HQ-induced malignant transformation of AML cells.
6. AMPK (complex) stabilizes TET2 by phosphorylation at Ser99 (GGIKRTVsEPSLSGLL).
  Evidence (PMID 30022161; Homo sapiens, peripheral blood mononuclear cell): We identify the tumour suppressor TET2 as a substrate of the AMP-activated kinase (AMPK), which phosphorylates TET2 at serine 99, thereby stabilizing the tumour suppressor. Increased glucose levels impede AMPK-mediated phosphorylation at serine 99, which results in the destabilization of TET2 followed by dysregulation of both 5-hydroxymethylcytosine (5hmC) and the tumour suppressive function of TET2 in vitro and in vivo
7. AMPK (complex) up-regulates the activity of FOXO (protein family) [nuclear factor] by phosphorylation at Ser399 (DNITLPPsQPSPTGG).
  Evidence (PMID 17711846; Homo sapiens, HEK-293 cell): Phosphorylation by AMPK leads to the activtion of FOXO3 transcriptional activity without affecting FOXO3 subcellular localization.
8. MLL Fusion (fusion protein) represses the expression of RUNX1 [nuclear factor] by transcriptional regulation (indirect).
  Evidence (PMID 24449215; Homo sapiens): However, the functional consequence of MLL fusions on RUNX1/CBFβ activity has not been fully understood. In this report, we show that MLL fusion proteins and the N-terminal MLL portion of MLL fusions downregulate RUNX1 and CBFβ protein expression via the MLL CXXC domain and flanking regions.
9. MLL Fusion (fusion protein) increases the expression of MECOM [nuclear factor] by methylation.
  Evidence (PMID 22553314; Mus musculus, leukemia cell): We hypothesize, based on our ChIP data, that MLL-AF9 up-regulates EVI1 transcription via H3K79 methylation, which is known to be a major gene regulatory mechanism used by some MLL-fusion proteins in leukemia.
10. MLL Fusion (fusion protein) up-regulates the activity of AEP complex (complex) by binding.
  Evidence (PMID 19956800; Homo sapiens, B-lymphoblast cell line): Although the complex was initially termed ENL associated proteins (EAP), we now propose to redefine EAP as ''elongation assisting proteins'' to better reflect the function of this protein complex. In this report, we present evidence that the most frequently occurring MLL fusion proteins exploit molecular control mechanisms of transcriptional elongation to transform hematopoietic cells. MLL fusions become incorporated into an ''elongation assisting protein'' complex, recruit it to their respective target genes, and enforce ectopic transcription.
11. MLL Fusion (fusion protein) up-regulates the activity of DOT1L by binding.
  Evidence (PMID 18977325; Homo sapiens, pre-B-lymphocyte): Recent studies have identified association of multiple MLL-fusion partners including AF4, AF9, and AF10 with DOT1L, a histone H3K79 methyltransferase.This leads to a model where MLL-AF4 recruits DOT1L to MLL target genes, and promotes methylation of H3K79 at loci with existing H3K4 methylation (i.e., by wildtype MLL or other H3K4 methyltransferases) thus stimulating transcriptional elongation of genes that are normally primed but not fully transcribed.
12. PML-RARalpha (fusion protein) up-regulates Proliferation (phenotype) (indirect).
  Evidence (PMID 8394219; Homo sapiens, U-937 cell): We expressed the PML-RARa protein in U937 myeloid precursor cells and showed that they lost the capacity to differentiate under the action of different stimuli (vitamin Ds and transforming growth factor pl), acquired enhanced sensitivity to retinoic acid, and exhibited a higher growth rate consequent to diminished apoptotic cell death.
13. PML-RARalpha (fusion protein) up-regulates the activity of AP1 (complex) [nuclear factor] (indirect).
  Evidence (PMID 8415704; Homo sapiens, MCF-7 cell): PML-RAR alpha chimera cooperates with c-Jun and, strikingly, with c-Fos to stimulate the transcription of both synthetic and natural reporter genes containing an AP-1 site
14. PML-RARalpha (fusion protein) represses the expression of CEBPA [nuclear factor] by transcriptional regulation (indirect).
  Evidence (PMID 19797526; Homo sapiens): We therefore conclude that PML-RARα–mediated repression of C/EBPα is driven through a DNA methylation pathway. In accordance with this finding, a recent study in human APL samples described increased C/EBPα promoter methylation, consistent with the ability of PML-RARα to recruit corepressor complexes. Moreover, the PML-RARα effect on C/EBPα repression does not seem to be mediated via direct binding.
15. PML-RARalpha (fusion protein) up-regulates the activity of NFY (complex) by binding.
  Evidence (PMID 18025157; Homo sapiens, HEP-3B cell): We show that the ID1 and ID2 promoters are activated by PML-RARalpha but, unexpectedly, not by wild-type RARalpha/RXR. Our data support a model in which the PML-RARalpha fusion protein regulates a novel class of target genes by interaction with the Sp1 and NF-Y transcription factors, without directly binding to the DNA, defining a gain-of-function for the oncoprotein.
16. PML-RARalpha (fusion protein) up-regulates the activity of SP1 [nuclear factor] by binding.
  Evidence (PMID 18025157; in vitro): We show that PML-RARα physically interacts with Sp1 in the absence of DNA. In this report, we show that PML-RARα interacts with Sp1 and may interfere with the expression of genes that are not normally regulated by retinoic acid receptors.
  Evidence (PMID 18025157; Homo sapiens, U-937 cell): We show that the ID1 and ID2 promoters are activated by PML-RARalpha but, unexpectedly, not by wild-type RARalpha/RXR. Our data support a model in which the PML-RARalpha fusion protein regulates a novel class of target genes by interaction with the Sp1 and NF-Y transcription factors, without directly binding to the DNA, defining a gain-of-function for the oncoprotein.
17. PML-RARalpha (fusion protein) up-regulates the activity of CCNA1.
  Evidence (PMID 11090075; Homo sapiens): We show that the ectopic expression of PML-RARα is sufficient to elevate levels of cyclin A1 in U937 myeloid leukemia cells and cyclin A1 is negatively regulated by the RARα pathway.
18. PML-RARalpha (fusion protein) increases the expression of CCNA1 by transcriptional regulation (indirect).
  Evidence (PMID 11090075; Homo sapiens): Overexpression of cyclin A1 observed in APL cells is caused by the expression of the aberrant fusion proteins, PML-RARα and PLZF-RARα. PML-RARα itself can lead to activation of the cyclin A1 promoter.Since both fusion proteins disrupt the normal RARα function, our results strongly suggested that the RARα pathway negatively regulates the expression of cyclin A1 and that this negative regulation is disrupted by the aberrant fusion proteins.
19. MLL-AF4 (fusion protein) represses the expression of RUNX1 [nuclear factor] by transcriptional regulation (indirect).
  Evidence (PMID 24449215; Homo sapiens): However, the functional consequence of MLL fusions on RUNX1/CBFβ activity has not been fully understood. In this report, we show that MLL fusion proteins and the N-terminal MLL portion of MLL fusions downregulate RUNX1 and CBFβ protein expression via the MLL CXXC domain and flanking regions.
20. MLL-AF4 (fusion protein) up-regulates the activity of AEP complex (complex) by binding.
  Evidence (PMID 19956800; Homo sapiens, B-lymphoblast cell line): Although the complex was initially termed ENL associated proteins (EAP), we now propose to redefine EAP as ''elongation assisting proteins'' to better reflect the function of this protein complex. In this report, we present evidence that the most frequently occurring MLL fusion proteins exploit molecular control mechanisms of transcriptional elongation to transform hematopoietic cells. MLL fusions become incorporated into an ''elongation assisting protein'' complex, recruit it to their respective target genes, and enforce ectopic transcription.
21. MLL-AF4 (fusion protein) up-regulates the activity of DOT1L by binding.
  Evidence (PMID 27856324; Homo sapiens, B-cell leukemia cell): Previously, we found that MLL-AF4 binds to the BCL-2 gene and directly activates it through DOT1L recruitment and increased H3K79me2/3 levels. MLL-AF4 directly controls the active transcription of both BCL-2 and MCL-1 […]. Of all the BCL-2 family members, only BCL-2 and MCL-1 are directly activated by MLL-AF4.
22. MLL-AF9 (fusion protein) represses the expression of RUNX1 [nuclear factor] by transcriptional regulation (indirect).
  Evidence (PMID 24449215; Homo sapiens): However, the functional consequence of MLL fusions on RUNX1/CBFβ activity has not been fully understood. In this report, we show that MLL fusion proteins and the N-terminal MLL portion of MLL fusions downregulate RUNX1 and CBFβ protein expression via the MLL CXXC domain and flanking regions.
23. MLL-AF9 (fusion protein) up-regulates the activity of AEP complex (complex) by binding.
  Evidence (PMID 19956800; Homo sapiens, B-lymphoblast cell line): Although the complex was initially termed ENL associated proteins (EAP), we now propose to redefine EAP as ''elongation assisting proteins'' to better reflect the function of this protein complex. In this report, we present evidence that the most frequently occurring MLL fusion proteins exploit molecular control mechanisms of transcriptional elongation to transform hematopoietic cells. MLL fusions become incorporated into an ''elongation assisting protein'' complex, recruit it to their respective target genes, and enforce ectopic transcription.
24. MLL-AF9 (fusion protein) up-regulates the activity of BCOR by binding.
  Evidence (PMID 12776190; Mus musculus, NIH-3T3 cell): As BCoR binds the C-terminus of AF9, it seems likely that BCoR will also bind chimeric MLL–AF9 proteins. As transcriptional repressors, BCoR or Pc3 bound to MLL–AF9 might interfere with the expression of genes required for normal hematopoiesis.
25. MLL-AF9 (fusion protein) up-regulates the activity of DOT1L by binding.
  Evidence (PMID 23996074; Mus musculus, bone marrow stem cell): In this work, we have identified and mapped the protein-protein interaction site between DOT1L and MLL fusion proteins, AF9 and ENL.The MLL fusion proteins, AF9 and ENL, activate target genes in part via recruitment of the histone methyltransferase DOT1L (disruptor of telomeric silencing 1-like). It is known that the recruitment of DOT1L results in hypermethylation of H3K79 on the prominent MLL fusion downstream target loci Hoxa9 and Meis1
26. MLL-AF9 (fusion protein) increases the expression of MECOM [nuclear factor] by methylation.
  Evidence (PMID 22553314; Mus musculus, leukemia cell): We hypothesize, based on our ChIP data, that MLL-AF9 up-regulates EVI1 transcription via H3K79 methylation, which is known to be a major gene regulatory mechanism used by some MLL-fusion proteins in leukemia.
27. MLL-ENL (fusion protein) represses the expression of RUNX1 [nuclear factor] by transcriptional regulation (indirect).
  Evidence (PMID 24449215; Homo sapiens): However, the functional consequence of MLL fusions on RUNX1/CBFβ activity has not been fully understood. In this report, we show that MLL fusion proteins and the N-terminal MLL portion of MLL fusions downregulate RUNX1 and CBFβ protein expression via the MLL CXXC domain and flanking regions.
28. MLL-ENL (fusion protein) up-regulates the activity of AEP complex (complex) by binding.
  Evidence (PMID 19956800; Homo sapiens, B-lymphoblast cell line): Although the complex was initially termed ENL associated proteins (EAP), we now propose to redefine EAP as ''elongation assisting proteins'' to better reflect the function of this protein complex. In this report, we present evidence that the most frequently occurring MLL fusion proteins exploit molecular control mechanisms of transcriptional elongation to transform hematopoietic cells. MLL fusions become incorporated into an ''elongation assisting protein'' complex, recruit it to their respective target genes, and enforce ectopic transcription.
29. MLL-ENL (fusion protein) up-regulates the activity of DOT1L by binding.
  Evidence (PMID 23996074; Mus musculus, bone marrow stem cell): In this work, we have identified and mapped the protein-protein interaction site between DOT1L and MLL fusion proteins, AF9 and ENL. The MLL fusion proteins, AF9 and ENL, activate target genes in part via recruitment of the histone methyltransferase DOT1L (disruptor of telomeric silencing 1-like). It is known that the recruitment of DOT1L results in hypermethylation of H3K79 on the prominent MLL fusion downstream target loci Hoxa9 and Meis1
30. miR-155 (microRNA) increases the expression of FOS [nuclear factor] by post transcriptional regulation.
  Evidence (PMID 24708856; Homo sapiens): We found overexpression of miR-155 led to increase in cJUN, FOS and TRIB2, and decrease in MEIS1, GFI1, cMYC and JARID2.
31. miR-155 (microRNA) represses the expression of CEBPB [nuclear factor] by post transcriptional regulation.
  Evidence (PMID 25477897; Homo sapiens): The down-regulation of miR-29b is thought to promote DNA hypermethylation in AML since miR-29b can directly target DNMT3A, DNMT3B, and Sp1 (a transcriptional regulator of DNMT3
32. MYC (Myc proto-oncogene protein) [nuclear factor] up-regulates Proliferation (phenotype) (indirect).
  Evidence (PMID 9552384; Homo sapiens): C-myc has emerged as one of the central regulators of mammalian cell proliferation.
33. MYC [nuclear factor] represses the expression of CDKN2A by transcriptional regulation.
  Evidence (PMID 12835716; Homo sapiens): C-myc also directly represses transcription of cdk kinase inhibitors including p27kip1, p21cip1, p15ink4b and p16ink4a
34. MYC [nuclear factor] increases the expression of USP22 by transcriptional regulation (indirect).
  Evidence (PMID 26049753; Homo sapiens): USP22 expression was regulated by c-MYC and contributed to c-MYC mediated reduction in SIRT1 polyubiquitination and degradation. USP22 directly interacted with and removing polyubiquitin chains from SIRT1 to increase SIRT1 protein stabilization and expression. These results support a role for USP22 in MYC-mediated increase in SIRT1 protein stabilization, and indicate that FLT3-ITD, c-MYC and USP22 form an oncogenic network that enhances SIRT1 expression and activity in leukemic cells.
35. TP53 (Cellular tumor antigen p53) [nuclear factor] down-regulates Proliferation (phenotype) (indirect).
  Evidence (PMID 7667317; Homo sapiens, fibroblast): P53 controls both the G2/M and the G1 cell cycle checkpoints and mediates reversible growth arrest in human fibroblasts
36. TP53 [nuclear factor] increases the expression of MDM2 by transcriptional regulation (indirect).
  Evidence (PMID 7958853; Mus musculus): The p53 tumor suppressor protein trans-activates mdm2 itself, which is therefore considered a component of a p53 negative feedback loop.
37. TP53 [nuclear factor] down-regulates the activity of BCL2 by binding.
  Evidence (PMID 19007744; Homo sapiens; Cytosolic p53): Mechanistic insights into the mitochondrial function of wtp53 came when it was realized that mitochondrially translocated p53 interacts directly with members of the Bcl-2 family, which are central in governing the induction of mitochondrial outer membrane permeabilization. In response to stress, wtp53 interacts with and neutralizes the anti-apoptotic members Bcl-xL and Bcl-2. This interaction stimulates MOMP and subsequent apoptosis
38. TP53 [nuclear factor] up-regulates Apoptosis (phenotype) (indirect).
  Evidence (PMID 24212651; Homo sapiens): P53 is a nuclear transcription factor with a pro-apoptotic function
39. JUN (Transcription factor Jun) [nuclear factor] up-regulates the activity of SPI1 [nuclear factor] by binding.
  Evidence (PMID 12393465; Homo sapiens, Kasumi-1 cell): These results indicate that AML1-ETO competes c-Jun away from binding to the β3β4 domain of PU.1. Thus, the c-Jun coactivation function of PU.1 is down-regulated and this in turn down-regulates transcriptional activity of PU.1.
40. UBTF (Nucleolar transcription factor 1) [nuclear factor] up-regulates Proliferation (phenotype) (indirect).
  Evidence (PMID 15169904; Mus musculus, 32D cell): Pescadillo (PES1) and the upstream binding factor (UBF1) play a role in ribosome biogenesis, which regulates cell size, an important component of cell proliferation. We have investigated the effects of PES1 and UBF1 on the growth and differentiation of cell lines derived from 32D cells, an interleukin-3 (IL-3)-dependent murine myeloid cell line. Parental 32D cells and 32D IGF-IR cells (expressing increased levels of the type 1 insulin-like growth factor I [IGF-I] receptor [IGF-IR]) do not express insulin receptor substrate 1 (IRS-1) or IRS-2. 32D IGF-IR cells differentiate when the cells are shifted from IL-3 to IGF-I. Ectopic expression of IRS-1 inhibits differentiation and transforms 32D IGF-IR cells into a tumor-forming cell line. We found that PES1 and UBF1 increased cell size and/or altered the cell cycle distribution of 32D-derived cells but failed to make them IL-3 independent. PES1 and UBF1 also failed to inhibit the differentiation program initiated by the activation of the IGF-IR, which is blocked by IRS-1. 32D IGF-IR cells expressing PES1 or UBF1 differentiate into granulocytes like their parental cells. In contrast, PES1 and UBF1 can transform mouse embryo fibroblasts that have high levels of endogenous IRS-1 and are not prone to differentiation. Our results provide a model for one of the theories of myeloid leukemia, in which both a stimulus of proliferation and a block of differentiation are required for leukemia development.
41. SPI1 (Transcription factor PU.1) [nuclear factor] increases the expression of miR-155 (microRNA) by transcriptional regulation (indirect).
  Evidence (PMID 25092144; Homo sapiens): We showed a strong induction of miR-155 promoter activity by p65. We demonstrate that NF-κB (p65) directly binds to the miR-155 promoter in FLT3-ITD-associated MV4;11 cells.
42. SPI1 [nuclear factor] up-regulates Differentiation (phenotype) (indirect).
  Evidence (PMID 12130514; Mus musculus, myeloid progenitor cell): The transcription factor PU.1 is required for normal blood cell development. PU.1 regulates the expression of a number of crucial myeloid genes, such as the macrophage colony-stimulating factor (M-CSF) receptor, the granulocyte colony-stimulating factor (G-CSF) receptor, and the granulocyte-macrophage colony-stimulating factor (GM-CSF) receptor. Myeloid cells derived from PU.1(-/-) mice are blocked at the earliest stage of myeloid differentiation, similar to the blast cells that are the hallmark of human acute myeloid leukemia (AML). These facts led us to hypothesize that molecular abnormalities involving the PU.1 gene could contribute to the development of AML.
43. SPI1 [nuclear factor] increases the expression of miR-338 (microRNA) by transcriptional regulation (indirect).
  Evidence (PMID 23132946; Homo sapiens): We then showed that ectopic expression of MLL fusion genes in both human and mouse normal hematopoietic stem/progenitor cells could significantly down-regulate endogenous expression of miR-495 and that the depletion of MLL fusions resulted in the up-regulation of miR-495. Thus, our data suggest that there is an MLL-fusion–mediated negative regulation of the production of miR-495 in hematopoietic cells.
44. HOXA9 (Homeobox protein Hox-A9) [nuclear factor] down-regulates Differentiation (phenotype) (indirect).
  Evidence (PMID 14701735; Homo sapiens, hematopoietic stem cell): Here we demonstrate that MLL-ENL immortalizes cells mainly through inducing a reversible block on myeloid differentiation that is dependent on upregulation of Hoxa9 and Meis1 and that enforced expression of these two genes is sufficient to substitute for MLL-ENL function.
45. HOXA9 [nuclear factor] up-regulates the activity of MEIS1 [nuclear factor] by binding.
  Evidence (PMID 9343407; in vitro; 2): We now show that the Hoxa-9 protein physically interacts with Meis1 proteins. Hox proteins from the other AbdB-like paralogs, Hoxa-10, Hoxa-11, Hoxd-12, and Hoxb-13, also form DNA binding complexes with Meis1b. DNA binding complexes formed by Meis1 with Hox proteins dissociate much more slowly than DNA complexes with Meis1 alone, suggesting that Hox proteins stabilize the interactions of Meis1 proteins with their DNA targets.
46. CEBPA (CCAAT/enhancer-binding protein alpha) [nuclear factor] up-regulates Differentiation (phenotype) (indirect).
  Evidence (PMID 16319681; Homo sapiens, myeloid progenitor cell): The transcription factor C/EBPalpha controls differentiation and proliferation in normal granulopoiesis in a stage-specific manner. Loss of C/EBPalpha function in myeloid cells in vitro and in vivo leads to a block to myeloid differentiation similar to that which is observed in malignant cells from patients with acute myeloid leukemia. The finding of C/EBPalpha alterations in subgroups of acute myeloid leukemia patients suggests a direct link between critically decreased C/EBPalpha function and the development of the disorder.
47. CEBPA [nuclear factor] represses the expression of MYC [nuclear factor] by transcriptional regulation (indirect).
  Evidence (PMID 12032779; Homo sapiens): Several different transcription factors have been implicated in the down-regulation of c-myc expression during differentiation, including C/EBPalpha, CTCF, BLIMP-1, and RFX1.
48. CEBPA [nuclear factor] increases the expression of SPI1 [nuclear factor] by transcriptional regulation.
  Evidence (PMID 14592841; Mus musculus): Activation of C/EBPα induces PU.1 expression, cell cycle arrest, and differentiation in 32D cells expressing FLT3/ITD
49. CEBPA [nuclear factor] up-regulates the quantity of CEBPA [nuclear factor] by transcriptional regulation.
  Evidence (PMID 11283671; Homo sapiens, myeloid leukemia cell): Here, we demonstrate that C/EBPα indeed activates its promoter in transient transfection assays in myeloid cells.
50. CEBPA [nuclear factor] down-regulates SOX4 [nuclear factor] by transcriptional regulation.
  Evidence (PMID 24183681; Homo sapiens): In summary, our data demonstrate that C/EBPα negatively regulates Sox4 transcription via direct DNA-binding.
51. RUNX1 (Runt-related transcription factor 1) [nuclear factor] increases the expression of miR-155 (microRNA) by transcriptional regulation (indirect).
  Evidence (PMID 26910834; Homo sapiens): RUNX1high was positively associated with miR-155, miR-125a, miR-99b, miR-133a, miR-130a, miR-25 and miR-92a-1. MiR-155 was previously found to function as an oncogene in CN-AML
52. RUNX1 [nuclear factor] represses the expression of MYC [nuclear factor] by transcriptional regulation.
  Evidence (PMID 29958106; Homo sapiens): RUNX1 represses MYC expression through direct binding at three downstream enhancer elements
53. RUNX1 [nuclear factor] increases the expression of SPI1 [nuclear factor] by transcriptional regulation (indirect).
  Evidence (PMID 23817177; Mus musculus): RUNX1 wild-type protein first binds to the PU.1 URE region and recruits the MLL complex to open up part of the compact chromatin structure. The partially relaxed chromatin allows the binding of another RUNX1 at the PU.1 promoter region to further distort compact DNA structure. The relaxed form of chromatin facilitates the accumulation of transcription factors and cofactors to initiate transcriptional activity.
54. RUNX1 [nuclear factor] up-regulates Differentiation (phenotype) (indirect).
  Evidence (PMID 19334039; Homo sapiens): AML1/RUNX1 mutants play a central role in the pathogenesis of MDS/AML. Both AML1 mutants are initiating factors for MDS-genesis by inhibiting differentiation of hematopoietic stem cells, and Ni-type mutant requires acquisition of proliferation ability.
55. RUNX1 [nuclear factor] increases the expression of hsa-mir-223 (microRNA) by transcriptional regulation (indirect).
  Evidence (PMID 25092144; Homo sapiens): We could show that STAT5 is involved in miR-155 induction. STAT5 knockdown in FLT3-ITD model systems reduced miR-155 expression in vitro and in vivo. In silico analyses predicted an STAT binding site in the miR-155 promoter.
56. RUNX1 [nuclear factor] up-regulates the quantity of HHEX by transcriptional regulation.
  Evidence (PMID 28213513; Homo sapiens): We identified Hhex as a direct target of RUNX1 and FLT3-ITD stimulation and confirmed high HHEX expression in FLT3-ITD AMLs. HHEX could replace RUNX1 in cooperating with FLT3-ITD to induce AML.
57. HES1 (Transcription factor HES-1) [nuclear factor] represses the expression of FLT3 [receptor] by transcriptional regulation.
  Evidence (PMID 25234168; Mus musculus): We then found that Hes1 directly bound to the promoter region of the FMS-like tyrosine kinase 3 (FLT3) gene and downregulated the promoter activity.
58. NCOR2 (Nuclear receptor corepressor 2) [nuclear factor] up-regulates SNW1 by binding.
  Evidence (PMID 10713164; Homo sapiens, myoblast, muscle; Ncor2 is a Skip corepressor): Protein-protein interaction assays demonstrated interaction between skip and the corepressor smrt.
59. AP1 (complex: FOS, JUN) [nuclear factor] up-regulates Proliferation (phenotype) (indirect).
  Evidence (PMID 9878062; Homo sapiens): AP‐1 proteins, including c‐Fos and c‐Jun, are prominent nuclear targets of growth factor induced signaling, making AP‐1 a candidate nuclear effector of growth factor induced proliferation.
60. PTPRJ (Receptor-type tyrosine-protein phosphatase eta) [receptor] down-regulates PI3K (complex) by dephosphorylation.
  Evidence (PMID 18348712; Homo sapiens): As reduction of pi3k activity by cd148 or shp-1 [32] is not large (2540%), it is likely that these ptps may function as modulators of the pi3k pathway rather than suppressors.
61. FZD4 (Frizzled-4) [receptor] up-regulates the activity of DVL1 by binding.
  Evidence (PMID 27096005; Homo sapiens): Through study of FZD4 and its associated ligand Norrin, we report that a minimum of three residues distal to the KTXXXW motif in the C-terminal tail of Frizzled-4 are essential for DVL recruitment and robust Lef/Tcf-dependent transcriptional activation in response to Norrin.
62. CSF2RA/CSF2RB (complex: CSF2RA, CSF2RB) [receptor] up-regulates the activity of PI3K (complex) by binding.
  Evidence (PMID 19436055; Homo sapiens): As a consequence of Jak2 activation and tyrosine phosphorylation of the cytoplasmic tail of βc, Src homology 2 and phosphotyrosine binding domain proteins are recruited to the active receptor and initiate the major tyrosine phosphorylation-dependent signaling pathways, including the Jak/signal transducer and activator of transcription, Ras/mitogen-activated protein kinase, and phosphatidylinositol 3 (PI-3) kinase pathways
63. CSF2RA/CSF2RB (complex) [receptor] up-regulates the activity of ERK1/2 (protein family) (indirect).
  Evidence (PMID 19436055; Homo sapiens, monocyte, skeletal muscle): As a consequence of Jak2 activation and tyrosine phosphorylation of the cytoplasmic tail of beta-c, Src homology 2 and phosphotyrosine binding domain proteins are recruited to the active receptor and initiate the major tyrosine phosphorylation-dependent signaling pathways, including the Jak/signal transducer and activator of transcription, Ras/mitogen-activated protein kinase, and phosphatidylinositol 3 (PI-3) kinase pathways
64. prostaglandin E2(1-) (small molecule) up-regulates CTNNB1 (indirect).
  Evidence (PMID 23645839; Homo sapiens, hematopoietic stem cell): Prostaglandin E2 (PGE2), 1 of the major metabolites downstream of both COX-1 and COX-2, has been shown to activate β-catenin–dependent signaling in hematopoietic stem cells (HSCs) and promote HSC expansion
65. BCL2 (Apoptosis regulator Bcl-2) down-regulates Apoptosis (phenotype) (indirect).
  Evidence (PMID 1286168; Homo sapiens): Bcl-2 functions to inhibit apoptosis in a variety of in vitro and in vivo experiments, suggesting interference with a central mechanism of apoptosis
66. PTPN6 (Tyrosine-protein phosphatase non-receptor type 6) down-regulates the activity of JAK2 by dephosphorylation.
  Evidence (PMID 8943354; Chlorocebus aethiops): Direct association with and dephosphorylation of Jak2 kinase by the SH2-domain-containing protein tyrosine phosphatase SHP-1
67. PTPN6 down-regulates EGFR [receptor] by dephosphorylation at Tyr1197 (STAENAEyLRVAPQS).
  Evidence (PMID 9733788; Homo sapiens): The sh2-domain ptpase shp-1 binds to and dephosphorylates autophosphorylated egfr and may participate in modulation of egfr signaling in epithelial cells. Reduced shp-1 binding to the egfr y1173f mutant resulted in a reduced receptor dephosphorylation by coexpressed shp-1 and less interference with egf-dependent mitogen-activated protein kinase stimulation.
68. SHC1 (SHC-transforming protein 1) up-regulates the activity of ERK1/2 (protein family) (indirect).
  Evidence (PMID 17673906; Mus musculus, NIH-3T3 cell): We report that upon TGF__ stimulation, the activated TGF__ type I receptor (T_RI) recruits and directly phosphorylates ShcA proteins on tyrosine and serine. This dual phosphorylation results from an intrinsic T_RI tyrosine kinase activity that complements its well_defined serine_threonine kinase function. TGF___induced ShcA phosphorylation induces ShcA association with Grb2 and Sos, thereby initiating the well_characterised pathway linking receptor tyrosine kinases with Erk MAP kinases.
69. SHC1 up-regulates INPP5D by binding.
  Evidence (PMID 10207047; Homo sapiens, B-lymphocyte): The results indicate that ship, shc, and grb2 form a ternary complex in stimulated b cells, with grb2 stabilizing the interaction between shc and ship. The interactions between shc, grb2, and ship are therefore analogous to the interactions between shc, grb2, and sos. Shc and grb2 may help to localize ship to the cell membrane, regulating ship's inhibitory function following bcr stimulation.
70. CTNNB1 (Catenin beta-1) up-regulates Proliferation (phenotype) (indirect).
  Evidence (PMID 18697834; Homo sapiens): we showed that β-catenin, a key component of the canonical Wnt-signalling cascade, is present in quiescent satellite cells in the inactive form, but subsequently becomes activated following satellite-cell activation. This observation suggests that the proliferation initiated by the Wnt-signalling cascade does not have to rely on transcription of β-catenin, but rather on activation of this protein, which is already present within the quiescent satellite cells.
  Evidence (PMID 23645839; Homo sapiens): For example, prostaglandin E2 (PGE2), 1 of the major metabolites downstream of both COX-1 and COX-2, has been shown to activate β-catenin–dependent signaling in hematopoietic stem cells (HSCs) and promote HSC expansion
71. STAT3 (Signal transducer and activator of transcription 3) up-regulates Proliferation (phenotype) (indirect).
  Evidence (PMID 25194572; Homo sapiens, satellite cell): STAT3 signaling controls satellite cell expansion and skeletal muscle repair
  Evidence (PMID 18177723; Homo sapiens, satellite cell): Altogether, these data demonstrate that IL-6 loss results in deficient STAT3 signaling in activated satellite cells, leading to their reduced proliferation and myogenic progression, and highlight the major role played by the IL-6/STAT3 axis in controlling these processes during compensatory hypertrophy.
72. CDKN2A (Cyclin-dependent kinase inhibitor 2A) down-regulates Proliferation (phenotype) (indirect).
  Evidence (PMID 7972006; Homo sapiens, carcinoma cell): Transfection of the p16INK4 cDNA expression vector into carcinoma cells inhibits their colony-forming efficiency and the p16INK4 expressing cells are selected against with continued passage in vitro. These results are consistent with the hypothesis that p16INK4 is a tumor-suppressor protein and that genetic and epigenetic abnormalities in genes controlling the G1 checkpoint can lead to both escape from senescence and cancer formation.
73. CDKN2A down-regulates CDK6 by binding.
  Evidence (PMID 8891723; Homo sapiens): The first group, including p16ink4a, p15ink4b,p18ink4cand p19ink4d, is specific for the g1 cdks,cdk4and cdk6, inhibiting the kinase activity of cyclin d/cdk4-cdk6 complexes on prb.
74. GRB2 (Growth factor receptor-bound protein 2) up-regulates the activity of SOS1 by relocalization.
  Evidence (PMID 8479541; Homo sapiens; GRB2 associated guanine nucleotide exchange factor Sos activates Ras through the exchange of GDP for GTP): Furthermore, our results indicate that the interaction domains of sos1 and grb2 have evolved so as to bind ligands not with maximal strength but with specificities and affinities that maintain cooperativity. Grb2 binds and activates sos, which then activates ras, and this activates p110 independently of p85.
  Evidence (PMID 23452850; Mus musculus, embryonic cell line; GRB2 associated guanine nucleotide exchange factor Sos activates Ras through the exchange of GDP for GTP): Interaction domains of sos1/grb2 are finely tuned for cooperative control of embryonic stem cell fate.
  Evidence (PMID 10570290; Homo sapiens, U-937 cell; GRB2 associated guanine nucleotide exchange factor Sos activates Ras through the exchange of GDP for GTP): Grb2 binds and activates sos, which then activates ras, and this activates p110 independently of p85.
75. GRB2 up-regulates CBL by relocalization.
  Evidence (PMID 11823423; Homo sapiens; GRB2 is an adapter protein that provides a critical link between cell surface growth factor receptors and the Ras signaling pathway.): The underlying mechanism seems to involve recruitment of a grb2 c-cbl complex to grb2-specific docking sites of egfr, and concurrent acceleration of receptor ubiquitylation and desensitization.
76. RAC1 (Ras-related C3 botulinum toxin substrate 1) up-regulates the activity of MAPK8 by binding.
  Evidence (PMID 22252525; Homo sapiens): The mechanism by which pak1 induced cancer growth might involve activation of jnk in the non-canonical wnt pathway, frizzled uses galfaq or galfai and gbetagamma dimers to activate phospholipase c (plc), resulting in protein kinase c (pkc) activation and calcium mobilization that regulates the transcription factor nfat, and frizzled also signals through the small gtpases rho and rac to c-jun n-terminal kinase (jnk), which activates the ap1 transcription factor.
77. CCNA1 (Cyclin-A1) up-regulates Proliferation (phenotype) (indirect).
  Evidence (PMID 15829981; Homo sapiens, ML-1 cell): SiRNA mediated silencing of cyclin A1 in highly cyclin A1 expressing ML1 leukemic cells significantly slowed S phase entry, decreased proliferation and inhibited colony formation.
78. CCNA1 represses the expression of WT1 [nuclear factor] by transcriptional regulation (indirect).
  Evidence (PMID 19082485; Homo sapiens): This study identified WT1 as a repressed target of cyclin A1 and suggests that the suppression of WT1 in cyclin A1-overexpressing leukemias might play a role in the growth and suppression of apoptosis in these leukemic cells.
79. MDM2 (E3 ubiquitin-protein ligase Mdm2) destabilizes TP53 [nuclear factor] by ubiquitination.
  Evidence (PMID 22337874; Homo sapiens): The E3 ubiquitin ligase, MDM2, uses a dual-site mechanism to ubiquitinate and degrade the tumor suppressor protein p53, involving interactions with the N-terminal hydrophobic pocket and the acidic domain of MDM2.
  Evidence (PMID 10935507; Homo sapiens): Many posttranslational modifications of p53, such as phosphorylation, dephosphorylation, acetylation and ribosylation, have been shown to occur following cellular stress. Some of these modifications may activate the p53 protein, interfere with MDM2 binding and/or dictate cellular localization of p53.
  Evidence (PMID 23150757; Homo sapiens): Dual Roles of MDM2 in the Regulation of p53: Ubiquitination Dependent and Ubiquitination Independent Mechanisms of MDM2 Repression of p53 Activity
80. HHEX (Hematopoietically-expressed homeobox protein HHEX) up-regulates the activity of Proliferation (phenotype) (indirect).
  Evidence (PMID 26728554; Mus musculus, blood): Hhex is a potential therapeutic target that is specifically required for AML stem cells to repress tumor suppressor pathways and enable continued self-renewal.
81. PTPN11 (Tyrosine-protein phosphatase non-receptor type 11) up-regulates the activity of NRAS by dephosphorylation at Tyr32 (QNHFVDEyDPTIEDS).
  Evidence (PMID 26617336; Homo sapiens, HEK-293 cell): Here we identify SHP2 as the ubiquitously expressed tyrosine phosphatase that preferentially binds to and dephosphorylates Ras to increase its association with Raf and activate downstream proliferative Ras/ERK/MAPK signalling.
82. PTPN11 up-regulates the activity of KRAS by dephosphorylation at Tyr32 (QNHFVDEyDPTIEDS).
  Evidence (PMID 26617336; Homo sapiens, HEK-293 cell): Here we identify SHP2 as the ubiquitously expressed tyrosine phosphatase that preferentially binds to and dephosphorylates Ras to increase its association with Raf and activate downstream proliferative Ras/ERK/MAPK signalling.
83. GRB10 (Growth factor receptor-bound protein 10) up-regulates the activity of PI3K (complex) by binding.
  Evidence (PMID 23246379; Mus musculus, BA/F3 cell): Grb10 transduces signal from FLT3 by direct interaction with p85 and Ba/F3-FLT3-ITD cells expressing Grb10 exhibits higher STAT5 activation
84. SNW1 (SNW domain-containing protein 1) up-regulates NOTCH1 by binding.
  Evidence (PMID 11404076; Homo sapiens): We find that Notch 3 IC, like Notch 1 IC, can bind the SKIP and PCAF proteins
85. BCOR (BCL-6 corepressor) down-regulates Differentiation (phenotype) (indirect).
  Evidence (PMID 26847029; Mus musculus, bone marrow cell): Our results strongly suggest that BCOR plays an indispensable role in hematopoiesis by inhibiting myeloid cell proliferation and differentiation and offer a mechanistic explanation for how BCOR regulates gene expression such as Hox genes.
86. BCOR down-regulates Proliferation (phenotype) (indirect).
  Evidence (PMID 26847029; Mus musculus, bone marrow cell): Our results strongly suggest that BCOR plays an indispensable role in hematopoiesis by inhibiting myeloid cell proliferation and differentiation and offer a mechanistic explanation for how BCOR regulates gene expression such as Hox genes.
87. DOT1L (Histone-lysine N-methyltransferase, H3 lysine-79 specific) increases the expression of HOXA9 [nuclear factor] by transcriptional regulation (indirect).
  Evidence (PMID 20854876; Homo sapiens): Inhibition of EAP components pTEFb and Dot1l show that both contribute significantly to activation of Hoxa9 and Meis1 expression. EAP is dynamically associated with the Hoxa9 and Meis1 loci in hematopoietic cells and rapidly dissociates during induction of differentiation. In the presence of MLL fusion proteins, its dissociation is prevented.
88. DOT1L up-regulates the activity of MYC [nuclear factor] by binding.
  Evidence (PMID 26199140; Homo sapiens, MCF-10A cell; 1): Our data suggest that the c-Myc-dependent transcriptional switch is modulated by DOT1L, as in the presence of DOT1L c-Myc preferentially forms an active complex with p300 rather than a repressive complex containing HDAC1 and DNMT1
89. DOT1L increases the expression of MEIS1 [nuclear factor] by transcriptional regulation (indirect).
  Evidence (PMID 20854876; Homo sapiens): Inhibition of EAP components pTEFb and Dot1l show that both contribute significantly to activation of Hoxa9 and Meis1 expression. EAP is dynamically associated with the Hoxa9 and Meis1 loci in hematopoietic cells and rapidly dissociates during induction of differentiation. In the presence of MLL fusion proteins, its dissociation is prevented.
90. DOT1L increases the expression of BCL2 by transcriptional regulation (indirect).
  Evidence (PMID 27856324; Homo sapiens): Previously, we found that MLL-AF4 binds to the BCL-2 gene and directly activates it through DOT1L recruitment and increased H3K79me2/3 levels. MLL-AF4 directly controls the active transcription of both BCL-2 and MCL-1 […]. Of all the BCL-2 family members, only BCL-2 and MCL-1 are directly activated by MLL-AF4.
91. DOT1L increases the expression of MCL1 by transcriptional regulation (indirect).
  Evidence (PMID 27856324; Homo sapiens): Previously, we found that MLL-AF4 binds to the BCL-2 gene and directly activates it through DOT1L recruitment and increased H3K79me2/3 levels. MLL-AF4 directly controls the active transcription of both BCL-2 and MCL-1 […]. Of all the BCL-2 family members, only BCL-2 and MCL-1 are directly activated by MLL-AF4.
92. USP22 (Ubiquitin carboxyl-terminal hydrolase 22) stabilizes SIRT1 by deubiquitination.
  Evidence (PMID 26049753; Homo sapiens): USP22 expression was regulated by c-MYC and contributed to c-MYC mediated reduction in SIRT1 polyubiquitination and degradation. USP22 directly interacted with and removing polyubiquitin chains from SIRT1 to increase SIRT1 protein stabilization and expression. These results support a role for USP22 in MYC-mediated increase in SIRT1 protein stabilization, and indicate that FLT3-ITD, c-MYC and USP22 form an oncogenic network that enhances SIRT1 expression and activity in leukemic cells.
93. NFY (complex: NFYA, NFYB, NFYC) increases the expression of ID1 [nuclear factor] by transcriptional regulation (indirect).
  Evidence (PMID 18025157; Homo sapiens): We show that the ID1 and ID2 promoters are activated by PML-RARalpha but, unexpectedly, not by wild-type RARalpha/RXR. Our data support a model in which the PML-RARalpha fusion protein regulates a novel class of target genes by interaction with the Sp1 and NF-Y transcription factors, without directly binding to the DNA, defining a gain-of-function for the oncoprotein.
94. AEP complex (complex: AFF1, MLLT1, AFF4, P-TEFb) increases the expression of HOXA9 [nuclear factor] (indirect).
  Evidence (PMID 20854876; Homo sapiens): Inhibition of EAP components pTEFb and Dot1l show that both contribute significantly to activation of Hoxa9 and Meis1 expression. EAP is dynamically associated with the Hoxa9 and Meis1 loci in hematopoietic cells and rapidly dissociates during induction of differentiation. In the presence of MLL fusion proteins, its dissociation is prevented.
95. AEP complex (complex) increases the expression of MEIS1 [nuclear factor] (indirect).
  Evidence (PMID 20854876; Homo sapiens): Inhibition of EAP components pTEFb and Dot1l show that both contribute significantly to activation of Hoxa9 and Meis1 expression. EAP is dynamically associated with the Hoxa9 and Meis1 loci in hematopoietic cells and rapidly dissociates during induction of differentiation. In the presence of MLL fusion proteins, its dissociation is prevented.
96. PI3K (complex: PIK3R1, PIK3CA) up-regulates Proliferation (phenotype) (indirect).
  Evidence (PMID 19436055; Homo sapiens, monocyte, skeletal muscle): Low pM concentrations of GM-CSF mediate βc Ser585 phosphorylation, leading to 14-3-3 binding, PI-3 kinase activation, and hemopoietic cell survival, whereas at concentrations of 10 pM or more, GM-CSF mediates βc Tyr577 phosphorylation, Shc recruitment, and PI-3 kinase activation, thereby promoting both survival and proliferation.
97. PI3K (complex) up-regulates the activity of AKT (protein family) (indirect).
  Evidence (PMID 19573809; Homo sapiens, breast cancer cell): However, here we show through phosphoprotein profiling and functional genomic studies that many PIK3CA mutant cancer cell lines and human breast tumors exhibit only minimal AKT activation and a diminished reliance on AKT for anchorage-independent growth
  Evidence (PMID 12167717; Homo sapiens): PKB induction requires phosphorylation of two critical residues, threonine 308 in the activation loop and serine 473 near the carboxyl terminus. Membrane localization of PKB was found to be a primary determinant of serine 473 phosphorylation. PI3K activity was equally important for promoting phosphorylation of serine 473,
98. PI3K (complex) up-regulates the activity of AKT (protein family) by phosphorylation.
  Evidence (PMID 15526160; Homo sapiens): C-Kit promotes survival via PI3-kinase-dependent activation of Akt and phosphorylation of Bad, a pro-apoptotic molecule, at S136 in vivo.
99. PI3K (complex) up-regulates the quantity of PIP3 (small molecule) [receptor] by chemical modification.
  Evidence (PMID 12040186; Homo sapiens): The activated PI3K converts the plasma membrane lipid phosphatidylinositol-4,5-bisphosphate [PI(4,5)P2] to phosphatidylinositol-3,4,5-trisphosphate [PI(3,4,5)P3].
  Evidence (PMID 24647478; Homo sapiens): Stimulation of tyrosine kinase receptors initiates a signaling cascade that activates pi3k. Activated pi3k uses pip2 to generate pip3, 24647478
100. BCR-ABL (fusion protein) up-regulates the activity of JAK2 by phosphorylation at Tyr1007 (VLPQDKEyYKVKEPG).
  Evidence (PMID 11593427; Mus musculus): In this report, we show that Bcr–Abl forms a complex with Jak2, and induces tyrosine phosphorylation of Jak2; full phosphorylation requires the SH2 domain of Bcr–Abl. We found that Y1007 of Jak2 was phosphorylated in Bcr–Abl positive cells; phosphorylation of Jak2 Y1007 is known to be required for Jak2 kinase activation.
101. BCR-ABL (fusion protein) up-regulates the activity of STAT5A [nuclear factor] by phosphorylation.
  Evidence (PMID 8642285; Mus musculus, 32D cell): Phosphorylation of STAT1 and STAT5 was directly due to the tyrosine kinase activity of Bcr/Abl since it could be activated or deactivated by temperature shifting of cells expressing the Bcr/Abl ts mutant.These data suggest that STATs can be activated directly by Bcr/Abl, possibly bypassing JAK family kinase activation.
102. BCR-ABL (fusion protein) down-regulates the activity of GRB2 by phosphorylation at Tyr37 (EECDQNWyKAELNGK), Tyr7 (yDFKATAD), Tyr209 (TGMFPRNyVTPVNRN), Tyr52 (DGFIPKNyIEMKPHP).
  Evidence (PMID 20554525; Homo sapiens): More recently, however, tyrosine phosphorylation of Grb2 in BCR-ABL-transformed cells on residues Tyr7, Tyr37, Tyr52, and Tyr209 in the SH3 domains has been reported and shown to negatively regulate the Ras/MAPK pathway.
103. BCR-ABL (fusion protein) up-regulates the activity of CSF2RA/CSF2RB (complex) [receptor] by phosphorylation.
  Evidence (PMID 8758906; Homo sapiens, M-07E cell): We demonstrated that Bcr-Abl co-immunoprecipitates with, and constitutively phosphorylates, the common βc,subunit of the interleukin 3 and granulocyte/macrophage-colony stimulating factor receptors.We demonstrate that Bcr-Abl interacts with the common βc subunit of the IL-3 family of receptors and phosphorylates it on tyrosine.
  Evidence (PMID 14500898; Mus musculus, bone marrow stem cell): This up-regulation required BCR-ABL tyrosine kinase activity and led to IL-3Rbetac/beta chain tyrosine phosphorylation in the absence of detectable IL-3 production. These results suggested that cytokine-independent IL-3 receptor activation could be a dominant signaling component in BCR-ABL-induced leukemogenesis. However, the IL-3Rβc/β chain could act as a cofactor in BCR-ABL-induced leukemogenesis by activation of its many known oncogenic signaling pathways.
104. BCR-ABL (fusion protein) acts, with unknown effect, on GRB2 by phosphorylation at Tyr160 (QVPQQPTyVQALFDF).
  Evidence (PMID 20554525; Homo sapiens, HEK-293 cell): Our data show that BCR-ABL also phosphorylates Grb2 in Tyr160Previous reports suggested an inhibitory role of Grb2 Tyr7, Tyr37, Tyr52, and Tyr209 phosphorylation in receptor tyrosine kinase signaling (16) (43). Instead, in our system Grb2 Tyr160 mutation was not show to have a role in ALCL proliferation.
105. BCR-ABL (fusion protein) up-regulates CTNNB1 by phosphorylation at Tyr654 (RNEGVATyAAAVLFR).
  Evidence (PMID 17318191; Homo sapiens, leukemia cell): Bcr-abl stabilizes beta-catenin in chronic myeloid leukemia through its tyrosine phosphorylationthe notion that y86 and y654 are located respectively within the n_ and c_terminal transcriptional domains of __catenin suggests that one or both residues might regulate the transactivating function of __catenin. In this regard, phosphorylation of y654 was reported to strengthen __catenin association with the basal transcription factor tata_binding protein (tbp)
106. BCR-ABL (fusion protein) up-regulates the activity of GRB2 by binding; regulator modified by phosphorylation:Tyr177.
  Evidence (PMID 8402896; Chlorocebus aethiops, COS-7 cell): BCR-ABL-induced oncogenesis is mediated by direct interaction with the SH2 domain of the GRB-2 adaptor protein. Mutation of Y177 to phenylalanine (Y177F) abolishes GRB-2 binding and abrogates BCR-ABL-induced Ras activation
  Evidence (PMID 11726515; Homo sapiens, HEK-293T cell): However, direct binding of Grb2 to Bcr/Abl also facilitates its tyrosine phosphorylation, which we propose reflects activation of a physiological negative regulatory mechanism by this oncogenic tyrosine kinase.Direct binding of Grb2 to Bcr/Abl facilitates Grb2 phosphorylation.
107. BCR-ABL (fusion protein) up-regulates the activity of NRAS (indirect).
  Evidence (PMID 8402896; Chlorocebus aethiops): BCR-ABL-induced oncogenesis is mediated by direct interaction with the SH2 domain of the GRB-2 adaptor protein. Mutation of Y177 to phenylalanine (Y177F) abolishes GRB-2 binding and abrogates BCR-ABL-induced Ras activation.
108. ERK1/2 (protein family: MAPK3, MAPK1) up-regulates AP1 (complex) [nuclear factor] by phosphorylation at Thr331 (CTPVVTCtPSCTAYT), Ser374 (PSSDSLSsPTLLAL), Thr232 (GGLPEVAtPESEEAF), Thr325 (TELEPLCtPVVTCTP).
  Evidence (PMID 12972619; Homo sapiens): In a previous study we have observed that exposure of nih 3t3 cells to pdgf or serum leads to c-fos phosphorylation by erk on specific residues, thr232, thr325, thr331, and ser374, within the cooh-terminal c-fos tad we have recently shown that erk phosphorylates multiple residues within the carboxylterminal transactivation domain (tad) of c-fos, thus resulting in its increased transcriptional activity.
  Evidence (PMID 7816602; Homo sapiens): Phosphorylation of the c-fos and c-jun hob1 motif stimulates its activation capacity here we show that the hob1-containing activation domain of c-fos is stimulated by ha-ras in vivo and phosphorylated by a map kinase family member in vitro and that mutating t232 to ala abolishes both functions.

Genes: AFF1, AFF4, AKT1, AKT2, AKT3, ASXL1, ASXL2, BAD, BAK1, BAX, BCL2, BCL2L1, BCOR, BCORL1, BRAF, CBL, CBLB, CCNA1, CCND1, CCNT1, CDK1, CDK6, CDK9, CDKN1A, CDKN1B, CDKN2A, CEBPA, CEBPB, CSF2RA, CSF2RB, CTBP1, CTNNB1, CUX1, DNMT3A, DOT1L, DVL1, EGFR, EP300, ETV6, EZH2, FBXW7, FLT3, FLT3LG, FOS, FOXO1, FOXO3, FOXO4, FOXO6, FZD4, GRB10, GRB2, GSK3B, HES1, HHEX, HOXA9, ID1, IDH1, IDH2, IGF1, INPP5D, JAK2, JUN, KAT5, KDM5A, KIT, KITLG, KLF2, KRAS, MAP2K1, MAP2K2, MAPK1, MAPK3, MAPK8, MCL1, MDM2, MECOM, MECP2, MEIS1, MEN1, MLLT1, MTOR, MYC, NCOA1, NCOR2, NFKB1, NFYA, NFYB, NFYC, NOTCH1, NOTCH2, NOTCH3, NOTCH4, NPM1, NRAS, PARP1, PAX7, PDPK1, PHF6, PIK3CA, PIK3IP1, PIK3R1, PIM1, PIM2, PIM3, PRKAA1, PRKAA2, PRKAB1, PRKAB2, PRKAG1, PRKAG2, PRKAG3, PTEN, PTGS2, PTPN11, PTPN6, PTPRC, PTPRJ, RAC1, RAD21, RAD51, RARA, RELA, RUNX1, RXRA, SH2B3, SHC1, SIRT1, SNW1, SOS1, SOX4, SP1, SPI1, SRSF2, STAT3, STAT5A, TET2, TP53, TWIST1, UBTF, USP22, WT1, ZBTB16